A human network variation map (an asterisk marks a variant)

## Members
TCR-PLCG-ITPR signaling pathway (N01106): (TCR+CD3+CD4) -> (LCK,FYN,ZAP70) -> (SLP76+GADS+LAT+VAV) -> PLCG -> IP3 -> ITPR -> Ca2+(cyto)
Yersinia YopH to TCR-NFAT signaling pathway (N01107): YopH -| LCK
Yersinia YopH to TCR-NFAT signaling pathway (N01108): YopH -| (SLP76,LAT,VAV)
TLR1/2/4-NFKB signaling pathway (N00435): (TLR1,TLR2,TLR4) -> (TIRAP+MYD88) -> (IRAK4+IRAK1) -> (TRAF6+TAK1+TAB2) -> IKK -> NFKBIA -> NFKB => (TNF,IL6,IL12A,IL12B)
Yersinia YopP/J to TLR2/4-NFKB signaling pathway (N00859): YopP/J -| (TRAF6+TRAF2+TAK1+TAB2)
TLR2/4-MAPK signaling pathway (N00438): (TLR2,TLR4) -> (TIRAP+MYD88) -> (IRAK4+IRAK1) -> (TRAF6+TAK1+TAB2) -> (MEK,MKK3/6,MKK4/7) -> (ERK,p38,JNK) -> AP1
Yersinia YopP/J to TLR2/4-MAPK signaling pathway (N00862): YopP/J -| (MEK,MKK3/6,MKK4/7)
NLRP3 inflammasome signaling pathway (N00742): (NLRP3+PYCARD) -> CASP1 -> (IL1B,IL18,IL33)
Yersinia YopK to NLRP3 Inflammasome signaling pathway (N00864): YopK -| (NLRP3+PYCARD)
Yersinia YopM to NLRP3 Inflammasome signaling pathway (N00863): YopM -| CASP1
NLRC4 inflammasome signaling pathway (N00867): (NLRC4+PYCARD) -> CASP1 -> (IL1B,IL18)
Yersinia YopK to NLRC4 Inflammasome signaling pathway (N00865): YopK -| (NLRC4+PYCARD)
Regulation of Pyrin inflammasome signaling pathway, PSTPIP1 (N01570): PSTPIP1 -> MEFV
Yersinia YopM to Pyrin Inflammasome signaling pathway (N00866): YopM -> (PKN1,PKN2) -| (MEFV+PYCARD)
ITGA/B-RhoGEF-RhoA signaling pathway (N01072): FN1 -> (ITGA+ITGB) -> PTK2 -> ARHGEF28 -> RHOA
Yersinia YopT to ITGA/B-RhoGEF-RhoA signaling pathway (N01098): YopT -| RHOA
Yersinia YopE to RhoA signaling pathway (N01099): YopE -| RHOA
LPA-GNAQ/11-RhoA signaling pathway (N01104): LPA -> LPAR -> (GNAQ,GNA11) -> ARHGEF12 -> RHOA
Yersinia YpkA to LPA-GNAQ-RhoA signaling pathway (N01105): YpkA -| GNAQ
ITGA/B-FAK-RAC signaling pathway (N01068): FN1 -> (ITGA+ITGB) -> (SRC,PTK2) -> (PXN,CRK+BCAR1) -> (DOCK1+ELMO1) -> RAC
Yersinia YopH to ITGA/B-FAK-RAC signaling pathway (N01111): YopH -| PTK2
Yersinia YopH to ITGA/B-FAK-RAC signaling pathway (N01109): YopH -| PXN
Yersinia YopH to ITGA/B-FAK-RAC signaling pathway (N01110): YopH -| BCAR1
ITGA/B-RHOG-RAC signaling pathway (N00951): FN1 -> (ITGA+ITGB) -> RHOG -> (DOCK1+ELMO) -> RAC
Yersinia YopE to ITGA/B-RHOG-RAC signaling pathway (N01100): YopE -| RHOG
Yersinia YopT to ITGA/B-RHOG-RAC signaling pathway (N01101): YopT -| RHOG
Yersinia YopE to ITGA/B-RHOG-RAC signaling pathway (N01102): YopE -| RAC1
IGG-FCGR-RAC signaling pathway (N01090): IGG -> FCGR -> CRK -> DOCK1 -> RAC
Yersinia YpkA to IGG-FCGR-RAC signaling pathway (N01103): YpkA -| RAC

Name of this map: Yersinia
KEGG network variation map nt06183, Homo sapiens
Category: Disease view; Bacterial infection

## Diseases
Yersiniosis (H00298)

## Cross-references
PATH: hsa05135
